One subsystem of Thomas2014 - The effect of aspirin resistance on platelet metabolism (constraint-based modelling) (BioModels MODEL1401290000), a genome-scale metabolic model of an unnamed organism: 5 reactions and 4 genes.

- Hydrogen cyanide mitochondria + Thiosulfate mitochondria -> H+ mitochondria + Sulfite mitochondria + Thiocyanate mitochondria in the mitochondrion. Cyanide sulfurtransferase, mitochondrial (EC 2.8.1.1), encoded by 7263.
- L-Cystine cytosol + 2 Reduced glutathione cytosol <-> 2 L-Cysteine cytosol + Oxidized glutathione cytosol in the cytosol. Glutathione:cystine oxidoreductase (EC 1.8.4.4), no gene assigned.
- L-Cysteine cytosol + 2-Oxoglutarate cytosol <-> L-Glutamate cytosol + Mercaptopyruvate cytosol in the cytosol. cysteine transaminase (EC 2.6.1.1, 2.6.1.3), encoded by 2805.
- Hydrogen cyanide cytosol + Mercaptopyruvate cytosol -> Pyruvate cytosol + H+ cytosol + Thiocyanate cytosol in the cytosol. 3-mercaptopyruvate sulfurtransferase (EC 2.8.1.2), encoded by 4357.
- Sulfite cytosol [cytosol] + 2 Ferricytochrome c mitochondria [mitochondrion] + H2O cytosol [cytosol] -> Sulfate cytosol [cytosol] + 2 Ferrocytochrome C mitochondria [mitochondrion] + 2 H+ cytosol [cytosol]. sulfite oxidase (EC 1.8.2.1), encoded by 6821.

Subsystem: Cysteine Metabolism